One subsystem of OptFlux repository model Nmb_iTM560, a genome-scale metabolic model of an organism that the file does not name: 1 reaction and 2 genes.
The model file names no subsystems; reactions are grouped by the subsystem or pathway that their identifiers have in BiGG, VMH, KEGG or MetaCyc, so a group may be only a fragment of its pathway.

1. Hydrogen peroxide reductase (thioredoxin), EC 1.11.1.15, 1.11.1.16
   Hydrogen peroxide + Reduced thioredoxin -> 2 H2O + Oxidized thioredoxin  (cytosol)
   Genes: NMB0750 and NMB0006

Subsystem: Cofactor and Prosthetic Group Metabolism